Variant: CUL3 mutation
KEGG variant 8452v1, Homo sapiens
Type: Loss of function
Gene: CUL3  cullin-3 isoform 1

Variations:
- mutations; OmimVar: 603136

Networks:
- Cytoskeleton in neurons (nt06541)

Diseases:
- Neurodevelopmental disorder with or without autism or seizures (H02864)

References:
- Nakashima M et al. De novo variants in CUL3 are associated with global developmental delays with or without infantile spasms. J Hum Genet 65:727-734 (2020) PMID:32341456
